Pathway figure: CD8+ T lymphocyte cells: Interplay with stromal cells in tumor microenvironment
Paper: Role of CD8+ T lymphocyte cells: Interplay with stromal cells in tumor microenvironment. Qin Xie, et al. Acta Pharm Sin B. 2021 Jun;11(6):1365-1378. PMC8245853, F2
Automatic matches of the figure's words to Homo sapiens gene names (unchecked): CXCL9, CXCL10, CXCL12, SHH, CSF1, HLA-E, HLA-G, TAM, FAS, CD86, CD80, STAT1, MT-CO2, HDAC6, LAG3, CHI3L1, PDPN, CXCR4, VEGFA, HDAC1
Automatic matches of the figure's words to Mus musculus gene names (unchecked): Cxcl9, Cxcl10, Cxcl12, Shh, Kif4, Csf1, Caf, Hif1a, Fas, Fasl, Cd86, Cd80, Stat1, mt-Co2, st, Hdac6, Chi3l1, Pdpn, Cxcr4, Vegfa, Hdac1

Caption: Suppressive immunization regulation of CD8+ T cells with stromal cells in the TME. The suppressive immunization regulation of CD8+ T cells for pro-tumoral microenvironment with TME-related stromal components is depicted in three parts: CAFs, TAMs, and tumor vessels. (1) For CAFs, the immune checkpoint molecules CTLA-4, TIM-3, PD-1, LAG-3, and CD73 are induced to attenuate CD8+ T cells. NF-κB prevents CD8+ T cells by upregulating CXCL12. IL-6 is secreted to downregulate CD8+ T cell infiltration and IL-6/STAT3 can master the PD-1/PD-L1 pathway to impair T cells by upregulating CXCR7. Tumor-specific CD8+ T cells are inhibited by TGF-β, along with two auto-stimulatory signaling of TGF-β and SDF-1. The CXCL12/CXCR4 axis induces FAP to diminish CD8+ T cells. FAS/FASL on T cells leads to CD8+ T cell apoptosis. CD8+ T cells are excluded with HDAC6 to activate STAT3 by targeting COX2. CAF-driven ROS, Chi3L1, βig-h3, and arginase II are capable of impairing CD8+ T cell activity. (2) For the TME, the immune checkpoint pathways PD-1/PD-L1/2 and CTLA-4/CD80/86 are observed on TAMs to confine CD8+ T cell initiation. NF-κB P65 is validated to impair CD8+ CTLs by inducing B7–H4/B7S1 and anti-apoptosis gene, as well as activating PD-1. Arginase and NO activity are modulators responsible for CD8+ T cell apoptosis via IFN-γ and TNF-α. IL-10 limits cytotoxic CD8+ T cells by suppressing DC-driven IL-12 or selectively reducing B7 upregulation. In addition, STAT1, CSF1, HLA-G, HLA-E, arginase I, and SHH from macrophages are crucial regulators to deplete the CD8+ T cell response. (3) During neovascularization, VEGF inhibits CD8+ T cell homing and induces apoptosis. HIF-1α may modulate vascularization via VEGF-A. FASL is selectively expressed in tumor-driven vasculatures to hinder CD8+ T cells with soluble VEGF-A, IL-10, and PGE2. NF-κB is capable of activating FASL and downregulating cFLIP for apoptosis. Intratumoral CD8+ T cells are rejected by RGS5, resulting in the formation of abnormal blood vessels and hypoxia. HIF-1α, ETBR, B7–H3 β-AR, PDPN, and TNF-α are also pivotal vascular molecules, impeding CD8+ T cell penetration into tumor sites.
